EC 2.7.1.26: riboflavin kinase (BRENDA) (part 1 of 3)
Reaction: ATP + riboflavin = ADP + FMN
Class: Transferases > Transferring phosphorus-containing groups > Phosphotransferases with an alcohol group as acceptor
Synonyms: AtFMN/FHy, ATP: riboflavin kinase, ATP:riboflavin kinase, FAD synthetase, FADS, FK, flavokinase, flavokinase/FAD synthetase, flavokinase/flavin adenine dinucleotide synthetase, kinase, riboflavin, RFK, RibC, riboflavin kinase, riboflavin kinase/FMN adenylyltransferase, riboflavine kinase, RibR
BRENDA pathways: flavin biosynthesis
KEGG pathways: Biosynthesis of secondary metabolites; Riboflavin metabolism
MetaCyc pathways: 5,6-dimethylbenzimidazole biosynthesis I (aerobic); flavin biosynthesis I (bacteria and plants); flavin biosynthesis II (archaea); flavin biosynthesis III (fungi); flavin salvage; roseoflavin biosynthesis

Protein:
- Corynebacterium ammoniagenes, Saccharomyces cerevisiae, Rattus norvegicus, Megasphaera elsdenii, Vigna radiata var. radiata, Bacillus subtilis, Bos taurus, Homo sapiens, Mus musculus [Walsh 1978, Kearney 1952, Chassy 1965, McCormick 1962, Yamada 1990, Kasai 1990, Merrill 1980, Mayhew 1980, Mayhew 1977, Merrill 1979, Sobhanaditya 1981, Kearny 1979, Manstein 1986, Bandyopadhyay 1997a, Cho 2000, Solovieva 1999, Bandyopadhyay 1997b, Solovieva 2005, Higashitsuji 2007, Grill 2008, Yazdanpanah 2009, Serrano 2013, Park 2012]
- cell wall lacking mutant; Neurospora crassa [Rajeswari 1999]
- cv. Bright Yellow 2; Nicotiana tabacum [Giancaspero 2009]
- ecotype Columbia; Arabidopsis thaliana [Sandoval 2005]
- monofunctional enzyme; Bacillus subtilis [Solovieva 2003]
- A3FM23; Streptomyces davaonensis [Grill 2008]
- fmn1 (O74866); Schizosaccharomyces pombe [Bauer 2003]
- FMNAT (Q6FNA9); [Candida] glabrata [Huerta 2013]
- RFK (Q969G6); Homo sapiens [Karthikeyan 2003a, Karthikeyan 2003b, Anoz-Carbonell 2020]
- ribC (P54575) (RibC from wild-type strain 1012 and RibC820 from riboflavin-overproducing mitant strain RB52.ribC wild-type gene product has both flavokinase and flavin adenine dinucleotide synthetase activity); Bacillus subtilis [Mack 1998]
- ribF (Q59263); Corynebacterium ammoniagenes [Serrano 2012, Serrano 2015, Sebastian 2017]
- ribF (Q59263) (gene ribF); Corynebacterium ammoniagenes [Herguedas 2015, Iamurri 2013]

Reaction and mechanism:
- ATP + riboflavin = ADP + FMN (ordered bi bi mechanism in which riboflavin binds first followed by ATP. ADP is released first followed by FMN); Rattus norvegicus [Yamada 1990]
- ATP + riboflavin = ADP + FMN (ordered reaction mechanism, FMN binding o the binary enzyme-MgADP complex induces important conformational changes); Homo sapiens [Karthikeyan 2003b]

Natural substrates and products:
- bifunctional FAD synthetase exhibiting both the activities of FAD synthetase, EC 2.7.7.2, and riboflavin kinase, EC 2.7.1.26; Corynebacterium ammoniagenes, [Candida] glabrata [Herguedas 2015, Huerta 2013, Serrano 2015, Iamurri 2013]
- the bifunctional flavokinase/flavin adenine dinucleotide synthetase produces inactive flavin cofactors and is not involved in resistance to the antibiotic roseoflavin; Streptomyces davaonensis [Grill 2008]
- the riboflavin kinase encoding gene ribR of Bacillus subtilis is a part of a 10 kb operon, which is negatively regulated by the yrzC gene product; Bacillus subtilis [Solovieva 2005]
- ATP + riboflavin -> ADP + FMN; Corynebacterium ammoniagenes, [Candida] glabrata, Homo sapiens [Herguedas 2015, Huerta 2013, Serrano 2015, Iamurri 2013, Anoz-Carbonell 2020, Sebastian 2017]
- ATP + riboflavin -> ADP + FMN (essential enzyme catalyzing the phosphorylation of riboflavin to form FMN, an obligatory step in vitamin B2 utilization and flavin cofactor synthesis); Homo sapiens [Karthikeyan 2003a]
- ATP + riboflavin -> ADP + FMN (key enzyme in flavin biosynthesis); Neurospora crassa, Bacillus subtilis [Rajeswari 1999, Solovieva 2003]
- ATP + riboflavin -> ADP + FMN (ribC is essential for growth of Bacillus subtilis. RibC is not directly involved in the riboflavin regulatory system); Bacillus subtilis, Bacillus subtilis 168 [Mack 1998]
- ATP + riboflavin -> ADP + FMN (the flavokinase activity appears to be localized to the N-terminal domain of the protein. RibR specifically interacts in vivo with the nontranslated wild-type leader of the mRNA of the riboflavin biosynthetic operon. In RibR itself, interaction was localized to the carboxy-terminate part of the protein); Bacillus subtilis [Higashitsuji 2007]
- ATP + riboflavin => ADP + FMN; Homo sapiens [Karthikeyan 2003b]

Substrates and products:
- no phosphorylation of isoriboflavin, galactoflavin, dulcitylflavin, sorbitylflavin; Saccharomyces cerevisiae [Kearney 1952]
- ribC wild-type gene product has both flavokinase and flavin adenine dinucleotide synthetase activity; Bacillus subtilis, Bacillus subtilis 168 [Mack 1998]
- riboflavin kinase activity of the FAD synthetase (EC 2.7.7.2) from Corynebacterium ammoniagenes. Adenine and flavin nucleotide ligands cooperate in their binding to the RFK module; Corynebacterium ammoniagenes [Sebastian 2017]
- substrate binding structure analysis using crystal structures of substrate-bound RFK. Binding of HsRFK substrates is the kinetically preferred process compared to product inhibition, kinetic modeling, overview; Homo sapiens [Anoz-Carbonell 2020]
- the engineered FAD synthetase from Corynebacterium ammoniagenes with deleted N-terminal adenylation domain is a biocatalyst that is stable and efficient for direct and quantitative phosphorylation of riboflavin and riboflavin analogues to their corresponding FMN cofactors at preparative-scale, method evaluation, overview; Corynebacterium ammoniagenes [Iamurri 2013]
- the flavin motif is involved in flavin ligand binding, role of active site residues in the catalytic mechanism, overview. The isoalloxazine ring is sandwiched between the indole ring of Trp184 and the planar guanidinium group of Arg189, while the hydrophilic pyrimidine ring forms two specific hydrogen bonds between its C4 carbonyl and the main chain amide of Asp181, and between its N3 amide and the side chain of Asp181, respectively. Residues Asn62, Asp66, Asp168, and Arg297 interact either with ATP phosphate groups, or to coordinate the catalytic Mg2+ ion either directly or indirectly through water molecules. Arg297 might be involved in the interaction with the phosphate groups of both substrates, and helps in their positioning for the nucleophilic attack in the adenylyltransfer reaction; [Candida] glabrata [Huerta 2013]
- 2'-dATP + riboflavin -> 2'-dADP + riboflavin 5'-phosphate; Corynebacterium ammoniagenes [Manstein 1986]
- ADP + riboflavin -> AMP + FMN (22% of the activity with ATP); Megasphaera elsdenii [Mayhew 1980, Mayhew 1977]
- ATP + 10-(D-allo)flavin -> ADP + 10-(D-allo)flavin 5'-phosphate (30% of the activity with riboflavin); Rattus norvegicus [Merrill 1980]
- ATP + 10-(L-arabo)flavin -> ADP + 10-(L-arabo)flavin 5'-phosphate (25% of the activity with riboflavin); Rattus norvegicus [Merrill 1980]
- ATP + 2'-deoxyriboflavin -> ADP + 2'-deoxyriboflavin 5'-phosphate (31% of the activity with riboflavin); Rattus norvegicus [Kasai 1990]
- ATP + 2-thioriboflavin -> ADP + 2-thioriboflavin 5'-phosphate (30% of the activity with riboflavin); Rattus norvegicus [Merrill 1979]
- ATP + 2-thioriboflavin -> ADP + 2-thioriboflavin 5'-phosphate (60% of the activity with riboflavin); Rattus norvegicus [Merrill 1980]
- ATP + 3-deazariboflavin -> ADP + 3-deazariboflavin 5'-phosphate; Corynebacterium ammoniagenes [Walsh 1978]
- ATP + 3-methylriboflavin -> ADP + 3-methylriboflavin 5'-phosphate (5% of the activity with riboflavin); Rattus norvegicus [Merrill 1979]
- ATP + 5-deazariboflavin -> ADP + 5-deazariboflavin 5'-phosphate; Corynebacterium ammoniagenes, Megasphaera elsdenii, Bacillus subtilis [Walsh 1978, Mayhew 1977, Kearny 1979]
- ATP + 5-deazariboflavin -> ADP + 5-deazariboflavin 5'-phosphate (15% of the activity with riboflavin); Megasphaera elsdenii [Mayhew 1980]
- ATP + 5-deazariboflavin -> ADP + 5-deazariboflavin 5'-phosphate (as active as riboflavin); Rattus norvegicus [Merrill 1979]
- ATP + 5-deazariboflavin -> ADP + 5-deazariboflavin monophosphate; Corynebacterium ammoniagenes [Iamurri 2013]
- ATP + 5-methyl-5-deazariboflavin -> ADP + 5-methyl-5-deazariboflavin 5'-phosphate; Corynebacterium ammoniagenes [Walsh 1978]
- ATP + 6,7-dichloro-9-(D-1'-ribityl)isoalloxazine -> ADP + 6,7-dichloro-9-(D-1'-ribityl)isoalloxazine phosphate (35% of the activity with riboflavin); Saccharomyces cerevisiae [Kearney 1952]
- ATP + 6,7-dichloro-9-(D-1'-ribityl)isoalloxazine -> ADP + 6,7-dichloro-9-(D-1'-ribityl)isoalloxazine phosphate (52% of the activity with riboflavin); Rattus norvegicus [McCormick 1962]
- ATP + 6,7-dimethyl-9-(1'-D-ribityl)-2-iminoisoalloxazine -> ADP + 6,7-dimethyl-9-(1'-D-ribityl)-2-iminoisoalloxazine 5'-phosphate (18% of the activity with riboflavin); Rattus norvegicus [McCormick 1962]
- ATP + 6-methylriboflavin -> ADP + 6-methylriboflavin 5'-phosphate; Corynebacterium ammoniagenes [Walsh 1978]
- ATP + 7,8-dichlororiboflavin -> ADP + 7,8-dichlororiboflavin monophosphate; Corynebacterium ammoniagenes [Iamurri 2013]
- ATP + 7-chlororiboflavin -> ADP + 7-chlororiboflavin; Corynebacterium ammoniagenes [Walsh 1978]
- ATP + 8-aminoriboflavin -> ADP + 8-aminoriboflavin monophosphate; Corynebacterium ammoniagenes [Iamurri 2013]
- ATP + 8-bromo-8-demethylriboflavin -> ADP + 8-bromo-8-demethylriboflavin 5-'phosphate (384% of the activity with riboflavin); Rattus norvegicus [Kasai 1990]
- ATP + 8-chloro-8-demethylriboflavin -> ADP + 8-chloro-8-demethylriboflavin 5'-phosphate (122.2% of the activity with riboflavin); Rattus norvegicus [Kasai 1990]
- ATP + 8-demethylriboflavin -> ADP + 8-demethylriboflavin 5'-phosphate (110% of the activity with riboflavin); Rattus norvegicus [Kasai 1990]
- ATP + 8-demethylriboflavin -> ADP + 8-demethylriboflavin 5'-phosphate (35% of the activity with riboflavin); Rattus norvegicus [Merrill 1980]
- ATP + 8-dimethylamino-8-demethylriboflavin -> ADP + 8-dimethylamino-8-demethylriboflavin 5'-phosphate (110% of the activity with riboflavin); Rattus norvegicus [Kasai 1990]
- ATP + 8-dimethylamino-8-demethylriboflavin -> ADP + 8-dimethylamino-8-demethylriboflavin 5'-phosphate (70% of the activity with riboflavin); Rattus norvegicus [Merrill 1980]
- ATP + 8-ethoxy-8-demethylriboflavin -> ADP + 8-ethoxy-8-demethylriboflavin 5'-phosphate (210% of the activity with riboflavin); Rattus norvegicus [Kasai 1990]
- ATP + 8-fluoro-8-demethylriboflavin -> ADP + 8-fluoro-8-demethylriboflavin 5'-phosphate (132.2% of the activity with riboflavin); Rattus norvegicus [Kasai 1990]
- ATP + 8-iodo-8-demethylriboflavin -> ADP + 8-iodo-8-demethylriboflavin 5'-phosphate (334.7% of the activity with riboflavin); Rattus norvegicus [Kasai 1990]
- ATP + 8-methoxy-8-demethylriboflavin -> ADP + 8-methoxy-8-demethylriboflavin 5'-phosphate (114.5% of the activity with riboflavin); Rattus norvegicus [Kasai 1990]
- ATP + 8-methylamino-8-demethylriboflavin -> ADP + 8-methylamino-8-demethylriboflavin 5'-phosphate (237.3% of the activity with riboflavin); Rattus norvegicus [Kasai 1990]
- ATP + 9-azariboflavin -> ADP + 9-azariboflavin 5'-phosphate; Corynebacterium ammoniagenes [Walsh 1978]
- ATP + alloflavin -> ADP + alloflavin 5'-phosphate; Rattus norvegicus [Chassy 1965]
- ATP + arabitylflavin -> ADP + arabitylflavin phosphate (14% of the activity with riboflavin); Rattus norvegicus [McCormick 1962]
- ATP + arabitylflavin -> ADP + arabitylflavin phosphate (slightly more active than riboflavin); Saccharomyces cerevisiae [Kearney 1952]
- ATP + D-erythroflavin -> ADP + D-erythroflavin 5'-phosphate; Rattus norvegicus [Chassy 1965]
- ATP + D-erythroflavin -> ADP + D-erythroflavin 5'-phosphate (10-(D-erythro)flavin, 33% of the activity with riboflavin); Rattus norvegicus [Merrill 1980]
- ATP + riboflavin -> ADP + FMN; Corynebacterium ammoniagenes, Saccharomyces cerevisiae, Rattus norvegicus, Megasphaera elsdenii, Vigna radiata var. radiata, Bacillus subtilis, Neurospora crassa, Bos taurus, Bacillus subtilis 168, Schizosaccharomyces pombe, Homo sapiens, Arabidopsis thaliana, Streptomyces davaonensis [Walsh 1978, Kearney 1952, Chassy 1965, McCormick 1962, Yamada 1990, Kasai 1990, Merrill 1980, Mayhew 1980, Mayhew 1977, Merrill 1979, Sobhanaditya 1981, Kearny 1979, Manstein 1986, Rajeswari 1999, Bandyopadhyay 1997a, Cho 2000, Solovieva 2003, Mack 1998, Bandyopadhyay 1997b, Bauer 2003, Karthikeyan 2003a, Higashitsuji 2007, Sandoval 2005, Grill 2008, Serrano 2013]
- ATP + riboflavin -> ADP + FMN; further papers [Serrano 2012, Park 2012]
- ATP + riboflavin -> ADP + FMN (ATP in form of MgATP2-); Neurospora crassa [Rajeswari 1999]
- ATP + riboflavin -> ADP + FMN (specific for the reduced form of riboflavin); Bacillus subtilis [Solovieva 1999]
- ATP + riboflavin => ADP + FMN (substrate and product binding structure, overview); Homo sapiens [Karthikeyan 2003b]
- ATP + roseoflavin -> ADP + roseoflavin 5'-phosphate; Bacillus subtilis, Streptomyces davaonensis [Grill 2008]
- ATP + roseoflavin -> ADP + roseoflavin 5'-phosphate (187% of the activity with 8-demethylriboflavin); Rattus norvegicus [Kasai 1990]
- ATP + roseoflavin -> ADP + roseoflavin 5'-phosphate (81% of the activity with riboflavin); Rattus norvegicus [Kasai 1990]
- ATP + roseoflavin -> ADP + roseoflavin 5'-phosphate (90% of the activity with riboflavin); Rattus norvegicus [Merrill 1979]
- CTP + riboflavin -> CDP + riboflavin 5'-phosphate (50% of the activity with ATP); Bacillus subtilis [Solovieva 2003]
- dATP + riboflavin -> dADP + FMN; Rattus norvegicus, Bacillus subtilis [Merrill 1980, Solovieva 2003]
- GTP + riboflavin -> GDP + riboflavin 5'-phosphate (no activity); Megasphaera elsdenii [Mayhew 1980, Mayhew 1977]
- riboflavin + ATP -> FMN + ADP; Nicotiana tabacum [Giancaspero 2009]
- UTP + riboflavin -> UDP + FMN (31% of the activity with ATP); Bacillus subtilis [Solovieva 2003]

Cofactors:
- ATP; Corynebacterium ammoniagenes [Serrano 2015, Iamurri 2013]
- ATP (residues Asn62, Asp66, Asp168, and Arg297 interact either with ATP phosphate groups, or coordinate the catalytic Mg2+ ion either directly or indirectly through water moleculese); [Candida] glabrata [Huerta 2013]
- ATP (the ADP/ATP-binding pocket is closed in the ligand-free structure, structure overview. The ADP molecule establishes hydrogen bonds to residues located in L1c-FlapI: Gly196, Gly198 and Gly201 interact with the alpha- and beta-phosphates of ADP, whereas Pro207 and Thr208 (both belonging to the PTAN motif) form several hydrogen bonds via side-chain and main-chain atoms); Corynebacterium ammoniagenes [Herguedas 2015]

Metals and ions:
- Ca2+ (can substitute for Mg2+); Corynebacterium ammoniagenes [Herguedas 2015]
- Cd2+ (38% of the activation with Zn2+); Corynebacterium ammoniagenes [Manstein 1986]
- Co2+ (0.1 mM, activation is about 65% of that with 0.2 mM Mg2+); Bacillus subtilis [Kearny 1979]
- Co2+ (34% of the activation with Zn2+); Corynebacterium ammoniagenes [Manstein 1986]
- Co2+ (divalent metal ions are essential activators, in the order of decreasing efficiency: Mg2+, Co2+, Zn2+, Cu2+, Cd2+, Fe2+); Neurospora crassa [Rajeswari 1999]
- Mg2+; Homo sapiens [Karthikeyan 2003b]
- Mg2+ (0.2 mM, Mg2+ or Zn2+ required); Bacillus subtilis [Kearny 1979]
- Mg2+ (38% of the activation with Zn2+); Corynebacterium ammoniagenes [Manstein 1986]
- Mg2+ (activates); Rattus norvegicus [Merrill 1980]
- Mg2+ (dependent on); Corynebacterium ammoniagenes [Sebastian 2017]
- Mg2+ (most effective essential activator); Neurospora crassa [Rajeswari 1999]
- Mg2+ (required); Corynebacterium ammoniagenes, Homo sapiens [Herguedas 2015, Serrano 2015, Iamurri 2013, Anoz-Carbonell 2020]
- Mg2+ (required for maximal activity); Bacillus subtilis [Solovieva 2003]
- Mg2+ (required, the interaction with the two Mg2+ ion coordinating waters by Asp168 is important for the catalytic activity of the enzym. Residues Asn62, Asp66, Asp168, and Arg297 interact either with ATP phosphate groups, or coordinate the catalytic Mg2+ ion either directly or indirectly through water moleculese); [Candida] glabrata [Huerta 2013]
- Mn2+ (31% of the activation with Zn2+); Corynebacterium ammoniagenes [Manstein 1986]
- Mn2+ (activation is about 45% of that with 0.2 mM Mg2+); Bacillus subtilis [Kearny 1979]
- Zn2+ (activation is 1.8times of that with Mg2+); Rattus norvegicus [Merrill 1980]
- Zn2+ (activation is about 90% of that with 0.2 mM Mg2+); Bacillus subtilis [Kearny 1979]
- Zn2+ (best divalent metal activator); Corynebacterium ammoniagenes [Manstein 1986]
- Zn2+ (less effective in activation than Mg2+); Bacillus subtilis [Solovieva 2003]

Activators (+):
- Carbonate (50 mM, activates); Neurospora crassa [Rajeswari 1999]
- NO3- (50 mM, activates); Neurospora crassa [Rajeswari 1999]
- phosphate (50 mM, activates); Neurospora crassa [Rajeswari 1999]
- SO42- (50 mM, activates); Neurospora crassa [Rajeswari 1999]

Inhibitors (-):
- a steady-state study shows the different levels and potency at which substrates and products of the RFK module inhibit its activity; Corynebacterium ammoniagenes [Sebastian 2017]
- the inhibition mechanism of the products of the RFK reaction, FMN and ADP, kinetics, overview; Homo sapiens [Anoz-Carbonell 2020]
- 1'-DL-glyceryl-6,7-dimethylisoalloxazine (competitive); Rattus norvegicus [Chassy 1965]
- 1-Deazariboflavin; Rattus norvegicus [Merrill 1980]
- 10-(2'-Hydroxyethyl)-isoalloxazine (0.01 mM, 34% inhibition); Bacillus subtilis [Kearny 1979]
- 10-(4'-Carboxybutyl)-isoalloxazine (0.001 mM, 16% inhibition); Bacillus subtilis [Kearny 1979]
- 10-(5'-Hydroxypentyl)-isoalloxazine (0.01 mM, 38% inhibition); Bacillus subtilis [Kearny 1979]
- 10-(5'-Hydroxypentyl)flavin; Rattus norvegicus [Merrill 1980]
- 10-(Hydroxyethyl)flavin; Rattus norvegicus [Merrill 1980]
- 2'-Thioriboflavin (0.01 mM, 59% inhibition); Bacillus subtilis [Kearny 1979]
- 3'-hydroxypropyl-6,7-dimethylisoalloxazine (competitive); Rattus norvegicus [Chassy 1965]
- 3-Deazariboflavin; Rattus norvegicus [Merrill 1980]
- 3-methylriboflavin (0.01 mM, 5% inhibition); Bacillus subtilis [Kearny 1979]
- 4'-hydroxybutyl-6,7-dimethylisoalloxazine (competitive); Rattus norvegicus [Chassy 1965]
- 5'-hydroxypentyl-6,7-dimethylisoalloxazine (competitive); Rattus norvegicus [Chassy 1965]
- 5-Deazariboflavin; Rattus norvegicus [Merrill 1980]
- 7,8-dimethyl-10-(2'-hydroxyethyl)-isoalloxazine (0.5 mM, 10% inhibition); Bacillus subtilis [Solovieva 2003]
- 7,8-dimethyl-10-(O-methylacetoxime)-isoaloxazine (0.5 mM, 34% inhibition); Bacillus subtilis [Solovieva 2003]
- 7alpha-Methylriboflavin (0.01 mM, 95% inhibition); Bacillus subtilis [Kearny 1979]
- 8-Aminoriboflavin; Rattus norvegicus [Merrill 1980]
- 8-Diethylaminoriboflavin; Rattus norvegicus [Merrill 1980]
- 8-Ethoxyriboflavin; Rattus norvegicus [Merrill 1980]
- 8-Ethylaminoriboflavin; Rattus norvegicus [Merrill 1980]
- 8-hydroxyriboflavin; Rattus norvegicus [Merrill 1980]
- 8-Methoxyriboflavin; Rattus norvegicus [Merrill 1980]
- 8-Methylaminoriboflavin; Rattus norvegicus [Merrill 1980]
- 8-Methylethylaminoriboflavin; Rattus norvegicus [Merrill 1980]
- 9-(6'-hydroxyhexyl)-6,7-dimethylisoalloxazine (competitive); Rattus norvegicus [Chassy 1965]
- ADP (product inhibition, fitted to the Lineweaver-Burk equation for competitive inhibition); Homo sapiens [Anoz-Carbonell 2020]
- ADP (product inhibition, the ADP product acts as a competitive inhibitor); Corynebacterium ammoniagenes [Sebastian 2017]
- ATP (substrate inhibition); Corynebacterium ammoniagenes [Sebastian 2017]
- Ba2+; Rattus norvegicus [Merrill 1980]
- Ca2+; Bacillus subtilis [Solovieva 2003]
- Cd2+ (78% inhibition at 1 mM, effect is completely reversed by increasing concentrations of Zn2+, protection by glutathione and dithiothreitol); Rattus norvegicus [Bandyopadhyay 1997b]
- Cd2+ (maximum inhibition at 1 mM); Rattus norvegicus [Bandyopadhyay 1997a]
- Co2+; Bacillus subtilis [Solovieva 2003]
- Cu2+; Rattus norvegicus [Bandyopadhyay 1997b]
- Cu2+ (maximum inhibition at 1 mM); Rattus norvegicus [Bandyopadhyay 1997a]
- DTNB; Rattus norvegicus [Bandyopadhyay 1997a]
- FAD (product inhibition, wild-type enzyme FMNAT is strongly inhibited by FAD, whereas D181A mutant enzyme has an attenuated product inhibition); [Candida] glabrata [Huerta 2013]
- Fe2+; Rattus norvegicus [Merrill 1980]
- FMN (product inhibition); Rattus norvegicus [Yamada 1990]
- FMN (product inhibition, fitted to the Lineweaver-Burk equation for competitive inhibition); Homo sapiens [Anoz-Carbonell 2020]
- FMN (product inhibition. FMN is not able to bind quickly enough to inhibit the free RFK module, but it behaves as an uncompetitive inhibitor that binds to the preformed ATP-enzyme complex and forms a highly stable dead-end complex. The phosphate group at the ribityl end in the FMN product might prevent the placement and enclosure of this cofactor. The FMN product acts as an uncompetitive inhibitor); Corynebacterium ammoniagenes [Sebastian 2017]
- Hg2+; Rattus norvegicus [Bandyopadhyay 1997b]
- Hg2+ (0.1 mM, complete inhibition); Rattus norvegicus [Bandyopadhyay 1997a]
- lumichrome; Rattus norvegicus [Merrill 1980]
- Lumiflavin; Rattus norvegicus [Merrill 1980]
- Lumiflavin (0.01 mM, 38% inhibition); Bacillus subtilis [Kearny 1979]
- Lumiflavin (0.5 mM, 4% inhibition); Bacillus subtilis [Solovieva 2003]
- NEM; Rattus norvegicus [Bandyopadhyay 1997a]
- PCMB; Rattus norvegicus [Bandyopadhyay 1997b]
- PCMB (1 mM, 70% inhibition); Rattus norvegicus [Bandyopadhyay 1997a]
- riboflavin (RF, substrate inhibition, strong inhibition is observed in the RFK activity with increased substrate concentration); Corynebacterium ammoniagenes [Sebastian 2017]
- riboflavin (substrate inhibition); Corynebacterium ammoniagenes [Serrano 2012]
- riboflavin 5'-phosphate; Rattus norvegicus [Merrill 1980]
- roseoflavin (0.4 mM, 8% inhibition); Bacillus subtilis [Solovieva 2003]
- Sr2+; Rattus norvegicus [Merrill 1980]
- ZnADP- (product inhibition); Rattus norvegicus [Yamada 1990]

Ki:
- inhibition kinetics, dead-end inhibition by substrate excess; Corynebacterium ammoniagenes [Sebastian 2017]
- inhibition kinetics, recombinant enzyme, overview; Homo sapiens [Anoz-Carbonell 2020]
- 0.0014 mM for FMN (pH 7.0, 25°C, recombinant RFK activity of the RFK module, Lineweaver-Burk equation kinetics); Corynebacterium ammoniagenes [Sebastian 2017]
- 0.0018 mM for riboflavin (mutant enzyme H28A, in 20 mM PIPES, 0.8 mM MgCl2, pH 7.0, at 37°C); Corynebacterium ammoniagenes [Serrano 2012]
- 0.0019 mM for riboflavin (mutant enzyme H28D, in 20 mM PIPES, 0.8 mM MgCl2, pH 7.0, at 37°C); Corynebacterium ammoniagenes [Serrano 2012]
- 0.0019 mM for riboflavin (pH 7.0, 25°C, recombinant RFK activity of the RFK module, Michaelis-Menten kinetics); Corynebacterium ammoniagenes [Sebastian 2017]
- 0.0025 mM for FMN (pH 7.0, 25°C, recombinant enzyme); Homo sapiens [Anoz-Carbonell 2020]
- 0.0032 mM for riboflavin (mutant enzyme T165A, in 20 mM PIPES, 0.8 mM MgCl2, pH 7.0, at 37°C); Corynebacterium ammoniagenes [Serrano 2012]
- 0.0033 mM for riboflavin (mutant enzyme N125D, in 20 mM PIPES, 0.8 mM MgCl2, pH 7.0, at 37°C); Corynebacterium ammoniagenes [Serrano 2012]
- 0.004 mM for riboflavin (wild type enzyme, in 20 mM PIPES, 0.8 mM MgCl2, pH 7.0, at 37°C); Corynebacterium ammoniagenes [Serrano 2012]
- 0.0041 mM for riboflavin (mutant enzyme T165D, in 20 mM PIPES, 0.8 mM MgCl2, pH 7.0, at 37°C); Corynebacterium ammoniagenes [Serrano 2012]
- 0.0044 mM for riboflavin (mutant enzyme S164A, in 20 mM PIPES, 0.8 mM MgCl2, pH 7.0, at 37°C); Corynebacterium ammoniagenes [Serrano 2012]
- 0.0046 mM for riboflavin (mutant enzyme N125A, in 20 mM PIPES, 0.8 mM MgCl2, pH 7.0, at 37°C); Corynebacterium ammoniagenes [Serrano 2012]
- 0.0051 mM for riboflavin (mutant enzyme R161A, in 20 mM PIPES, 0.8 mM MgCl2, pH 7.0, at 37°C); Corynebacterium ammoniagenes [Serrano 2012]
- 0.0051 mM for riboflavin (mutant enzyme R161D, in 20 mM PIPES, 0.8 mM MgCl2, pH 7.0, at 37°C); Corynebacterium ammoniagenes [Serrano 2012]
- 0.0058 mM for riboflavin (mutant enzyme S164D, in 20 mM PIPES, 0.8 mM MgCl2, pH 7.0, at 37°C); Corynebacterium ammoniagenes [Serrano 2012]
- 0.006 mM for FMN (pH 8.0, 37°C, against riboflavin); Rattus norvegicus [Yamada 1990]
- 0.0063 mM for riboflavin (mutant enzyme H31A, in 20 mM PIPES, 0.8 mM MgCl2, pH 7.0, at 37°C); Corynebacterium ammoniagenes [Serrano 2012]
- 0.0065 mM for 1'-DL-glyceryl-6,7-dimethylisoalloxazine (competitive); Rattus norvegicus [Chassy 1965]
- 0.007 mM for 10-(Hydroxyethyl)flavin (pH 8, 37°C); Rattus norvegicus [Merrill 1980]
- 0.007 mM for Lumiflavin (pH 8, 37°C); Rattus norvegicus [Merrill 1980]
- 0.0071 mM for 3'-hydroxypropyl-6,7-dimethylisoalloxazine (competitive); Rattus norvegicus [Chassy 1965]
- 0.0076 mM for 4'-hydroxybutyl-6,7-dimethylisoalloxazine (competitive); Rattus norvegicus [Chassy 1965]
- 0.0078 mM for 5'-hydroxypentyl-6,7-dimethylisoalloxazine (competitive); Rattus norvegicus [Chassy 1965]
- 0.0079 mM for 9-(6'-hydroxyhexyl)-6,7-dimethylisoalloxazine (competitive); Rattus norvegicus [Chassy 1965]
- 0.008 mM for 10-(5'-Hydroxypentyl)flavin (pH 8, 37°C); Rattus norvegicus [Merrill 1980]
- 0.01 mM for lumichrome (pH 8, 37°C); Rattus norvegicus [Merrill 1980]
- 0.015 mM for 8-Methoxyriboflavin (pH 8, 37°C); Rattus norvegicus [Merrill 1980]
- 0.016 mM for 8-Ethoxyriboflavin (pH 8, 37°C); Rattus norvegicus [Merrill 1980]
- 0.017 mM for ADP (pH 7.0, 25°C, recombinant RFK activity of the RFK module, Lineweaver-Burk equation kinetics); Corynebacterium ammoniagenes [Sebastian 2017]
- 0.018 mM for riboflavin 5'-phosphate (pH 8, 37°C); Rattus norvegicus [Merrill 1980]
- 0.02 mM for 8-Diethylaminoriboflavin (pH 8, 37°C); Rattus norvegicus [Merrill 1980]
- 0.021 mM for 1-Deazariboflavin (pH 8, 37°C); Rattus norvegicus [Merrill 1980]
- 0.023 mM for ZnADP- (pH 8.0, 37°C, against ZnATP2-); Rattus norvegicus [Yamada 1990]
- 0.03 mM for 8-Methylethylaminoriboflavin (pH 8, 37°C); Rattus norvegicus [Merrill 1980]
- 0.033 mM for ADP (pH 7.0, 25°C, recombinant enzyme); Homo sapiens [Anoz-Carbonell 2020]
- 0.12 mM for ZnADP- (pH 8.0, 37°C, against riboflavin); Rattus norvegicus [Yamada 1990]
- 0.175 mM for 8-Ethylaminoriboflavin (pH 8, 37°C); Rattus norvegicus [Merrill 1980]
- 0.25 mM for 8-Aminoriboflavin (pH 8, 37°C); Rattus norvegicus [Merrill 1980]
- 0.275 mM for 5-Deazariboflavin (pH 8, 37°C); Rattus norvegicus [Merrill 1980]
- 0.41 mM for 3-Deazariboflavin (pH 8, 37°C); Rattus norvegicus [Merrill 1980]
- 0.47 mM for 8-Methylaminoriboflavin (pH 8, 37°C); Rattus norvegicus [Merrill 1980]
- 0.5 mM for 8-hydroxyriboflavin (pH 8, 37°C); Rattus norvegicus [Merrill 1980]
- 2.67 mM for ATP (pH 7.0, 25°C, recombinant RFK activity of the RFK module); Corynebacterium ammoniagenes [Sebastian 2017]

References:
[Walsh 1978] Walsh, C.; Fisher, J.; Spencer, R.; Graham, D.W.; Ashton, W.T.; Brown, J.E.; Brown, R.D.; Rogers, E.F. Chemical and enzymatic properties of riboflavin analogues (1978), Biochemistry, 17, 1942-1951.
[Kearney 1952] Kearney, E.B. The interaction of yeast flavokinase with riboflavin analogues (1952), J. Biol. Chem., 194, 747-754.
[Chassy 1965] Chassy, B.M.; Arsenis, C.; McCormick, D.B. The effect of the length of the side chain of flavins on reactivity with flavokinase (1965), J. Biol. Chem., 240, 1338-1340.
[McCormick 1962] McCormick, D.B.; Butler, R.C. Substrate specificity of liver flavokinase (1962), Biochim. Biophys. Acta, 65, 326-332.
[Yamada 1990] Yamada, Y.; Merrill, A.; McCormick, D.N. Probable reaction mechanisms of flavokinase and FAD synthetase from rat liver (1990), Arch. Biochem. Biophys., 278, 125-130.
[Kasai 1990] Kasai, S.; Nakano, H.; Maeda, K.; Matsui, K. Purification, properties, and function of flavokinase from rat intestinal mucosa (1990), J. Biochem., 107, 298-303.
[Merrill 1980] Merrill, A.H.; McCormick, D.B. Affinity chromatographic purification and properties of flavokinase (ATP:riboflavin 5-phosphotransferase) from rat liver (1980), J. Biol. Chem., 255, 1335-1338.
[Mayhew 1980] Mayhew, S.G.; Wassink, J.H. Continuous fluorescence assay, partial purification and properties of flavokinase from Megasphaera elsdenii (1980), Methods Enzymol., 66, 323-327.
[Mayhew 1977] Mayhew, S.G.; Wassink, J.H. A continuous fluorometric assay for flavokinase. Properties of flavokinase from Peptostreptococcus elsdenii (1977), Biochim. Biophys. Acta, 482, 341-347.
[Merrill 1979] Merrill, A.H.; McCormick, D.B. Preparation and properties of immobilized flavokinase (1979), Biotechnol. Bioeng., 21, 1629-1638.
[Sobhanaditya 1981] Sobhanaditya, J.; Rao, N.A. Plant flavokinase. Affinity-chromatographic procedure for the purification of the enzyme from mung-bean (Phaseolus aureus) seeds and conformational changes on its interaction with orthophosphate (1981), Biochem. J., 197, 227-232.
[Kearny 1979] Kearny, E.B.; Goldenberg, J.; Lipsick, J.; Perl, M. Flavokinase and FAD synthetase from Bacillus subtilis specific for reduced flavins (1979), J. Biol. Chem., 254, 9551-9557.
[Manstein 1986] Manstein, D.J.; Pai, E.F. Purification and characterization of FAD synthetase from Brevibacterium ammoniagenes (1986), J. Biol. Chem., 261, 16169-16173.
[Rajeswari 1999] Rajeswari, S.R.; Jonnalagadda, V.S.; Jonnalagadda, S. Purification and characterization of flavokinase from Neurospora crassa (1999), Indian J. Biochem. Biophys., 36, 137-142.
[Bandyopadhyay 1997a] Bandyopadhyay, D.; Chatterjee, A.K.; Datta, A.G. Effect of cadmium, mercury and copper on partially purified hepatic flavokinase of rat (1997), Mol. Cell. Biochem., 167, 73-80.
[Cho 2000] Cho, K.W. Bioluminescent assay of bovine liver riboflavin kinase using a bacterial luciferase coupled reaction (2000), J. Microbiol., 38, 74-79.
[Solovieva 2003] Solovieva, I.M.; Tarasov, K.V.; Perumov, D.A. Main physicochemical features of monofunctional flavokinase from Bacillus subtilis (2003), Biochemistry, 68, 177-181.
[Mack 1998] Mack, M.; van Loon, A.P.; Hohmann, H.P. Regulation of riboflavin biosynthesis in Bacillus subtilis is affected by the activity of the flavokinase/flavin adenine dinucleotide synthetase encoded by ribC (1998), J. Bacteriol., 180, 950-955.
[Solovieva 1999] Solovieva, I.M.; Kreneva, R.A.; Leak, D.J.; Perumov, D.A. The ribR gene encodes a monofunctional riboflavin kinase which is involved in regulation of the Bacillus subtilis riboflavin operon (1999), Microbiology, 145, 67-73.
[Bandyopadhyay 1997b] Bandyopadhyay, D.; Chatterjee, A.K.; Datta, A.G. Effect of cadmium on purified hepatic flavokinase: involvement of reactive -SH group(s) in the inactivation of flavokinase by cadmium (1997), Life Sci., 60, 1891-1903.
[Bauer 2003] Bauer, S.; Kemter, K.; Bacher, A.; Huber, R.; Fischer, M.; Steinbacher, S. Crystal structure of Schizosaccharomyces pombe riboflavin kinase reveals a novel ATP and riboflavin-binding fold (2003), J. Mol. Biol., 326, 1463-1473.
[Karthikeyan 2003a] Karthikeyan, S.; Zhou, Q.; Mseeh, F.; Grishin, N.V.; Osterman, A.L.; Zhang, H. Crystal structure of human riboflavin kinase reveals a beta barrel fold and a novel active site arch (2003), Structure, 11, 265-273.
[Karthikeyan 2003b] Karthikeyan, S.; Zhou, Q.; Osterman, A.L.; Zhang, H. Ligand binding-induced conformational changes in riboflavin kinase: structural basis for the ordered mechanism (2003), Biochemistry, 42, 12532-12538.
[Solovieva 2005] Solovieva, I.M.; Kreneva, R.A.; Errais Lopes, L.; Perumov, D.A. The riboflavin kinase encoding gene ribR of Bacillus subtilis is a part of a 10 kb operon, which is negatively regulated by the yrzC gene product (2005), FEMS Microbiol. Lett., 243, 51-58.
[Higashitsuji 2007] Higashitsuji, Y.; Angerer, A.; Berghaus, S.; Hobl, B.; Mack, M. RibR, a possible regulator of the Bacillus subtilis riboflavin biosynthetic operon, in vivo interacts with the 5-untranslated leader of rib mRNA (2007), FEMS Microbiol. Lett., 274, 48-54.
[Sandoval 2005] Sandoval, F.J.; Roje, S. An FMN hydrolase is fused to a riboflavin kinase homolog in plants (2005), J. Biol. Chem., 280, 38337-38345.
[Grill 2008] Grill, S.; Busenbender, S.; Pfeiffer, M.; Koehler, U.; Mack, M. The bifunctional flavokinase/flavin adenine dinucleotide synthetase from Streptomyces davawensis produces inactive flavin cofactors and is not involved in resistance to the antibiotic roseoflavin (2008), J. Bacteriol., 190, 1546-1553.
[Giancaspero 2009] Giancaspero, T.A.; Locato, V.; de Pinto, M.C.; De Gara, L.; Barile, M. The occurrence of riboflavin kinase and FAD synthetase ensures FAD synthesis in tobacco mitochondria and maintenance of cellular redox status (2009), FEBS J., 276, 219-231.
[Yazdanpanah 2009] Yazdanpanah, B.; Wiegmann, K.; Tchikov, V.; Krut, O.; Pongratz, C.; Schramm, M.; Kleinridders, A.; Wunderlich, T.; Kashkar, H.; Utermoehlen, O.; Bruening, J.C.; Schuetze, S.; Kroenke, M. Riboflavin kinase couples TNF receptor 1 to NADPH oxidase (2009), Nature, 460, 1159-1163.
[Serrano 2013] Serrano, A.; Frago, S.; Herguedas, B.; Martinez-Julvez, M.; Velazquez-Campoy, A.; Medina, M. Key residues at the riboflavin kinase catalytic site of the bifunctional riboflavin kinase/FMN adenylyltransferase from Corynebacterium ammoniagenes (2013), Cell Biochem. Biophys., 65, 57-68.
[Serrano 2012] Serrano, A.; Frago, S.; Velazquez-Campoy, A.; Medina, M. Role of key residues at the flavin mononucleotide (FMN):adenylyltransferase catalytic site of the bifunctional riboflavin kinase/flavin adenine dinucleotide (FAD) synthetase from Corynebacterium ammoniagenes (2012), Int. J. Mol. Sci., 13, 14492-14517.
[Park 2012] Park, K.J.; Lee, C.H.; Kim, A.; Jeong, K.J.; Kim, C.H.; Kim, Y.S. Death receptors 4 and 5 activate Nox1 NADPH oxidase through riboflavin kinase to induce reactive oxygen species-mediated apoptotic cell death (2012), J. Biol. Chem., 287, 3313-3325.
[Herguedas 2015] Herguedas, B.; Lans, I.; Sebastian, M.; Hermoso, J.A.; Martinez-Julvez, M.; Medina, M. Structural insights into the synthesis of FMN in prokaryotic organisms (2015), Acta Crystallogr. Sect. D, 71, 2526-2542.
[Huerta 2013] Huerta, C.; Grishin, N.V.; Zhang, H. The super mutant of yeast FMN adenylyltransferase enhances the enzyme turnover rate by attenuating product inhibition (2013), Biochemistry, 52, 3615-3617.
[Serrano 2015] Serrano, A.; Sebastian, M.; Arilla-Luna, S.; Baquedano, S.; Pallares, M.C.; Lostao, A.; Herguedas, B.; Velazquez-Campoy, A.; Martinez-Julvez, M.; Medina, M. Quaternary organization in a bifunctional prokaryotic FAD synthetase: Involvement of an arginine at its adenylyltransferase module on the riboflavin kinase activity (2015), Biochim. Biophys. Acta, 1854, 897-906.
[Iamurri 2013] Iamurri, S.M.; Daugherty, A.B.; Edmondson, D.E.; Lutz, S. Truncated FAD synthetase for direct biocatalytic conversion of riboflavin and analogs to their corresponding flavin mononucleotides (2013), Protein Eng. Des. Sel., 26, 791-795.
[Anoz-Carbonell 2020] Anoz-Carbonell, E.; Rivero, M.; Polo, V.; Velazquez-Campoy, A.; Medina, M. Human riboflavin kinase species-specific traits in the biosynthesis of the FMN cofactor (2020), FASEB J., 34, 10871-10886 .
[Sebastian 2017] Sebastian, M.; Serrano, A.; Velazquez-Campoy, A.; Medina, M. Kinetics and thermodynamics of the protein-ligand interactions in the riboflavin kinase activity of the FAD synthetase from Corynebacterium ammoniagenes (2017), Sci. Rep., 7, 7281 .